# Delta-aminolevulinic acid dehydratase (gene ALAD, UniProt P13716, HMDBP01060, locus 9q33.1); also called ALADH, Porphobilinogen synthase

Organism: Homo sapiens
EC: 4.2.1.24
General function: Involved in porphobilinogen synthase activity
Specific function: Catalyzes an early step in the biosynthesis of tetrapyrroles. Binds two molecules of 5-aminolevulinate per subunit, each at a distinct site, and catalyzes their condensation to form porphobilinogen.
Domains: ALAD (PF00490)

## Reactions
reaction R00036 (experimental data)

## Pathways
Acute Intermittent Porphyria (SMP00344); Congenital Erythropoietic Porphyria (CEP) or Gunther Disease (SMP00345); Hereditary Coproporphyria (HCP) (SMP00342); Porphyria Variegata (PV) (SMP00346); Porphyrin and chlorophyll metabolism (map00860); Porphyrin Metabolism (SMP00024); protoporphyrin-IX biosynthesis

## Associated metabolites
Heme; Formyl-CoA; Porphobilinogen; 5-Aminolevulinic acid; Water

## Gene Ontology
Biological process: small molecule metabolic process; protein homooligomerization; heme biosynthetic process; protoporphyrinogen IX biosynthetic process
Cellular component: cytosol
Function: porphobilinogen synthase activity; ion binding; hydro-lyase activity; carbon-oxygen lyase activity; cation binding; lyase activity; metal ion binding; binding; catalytic activity
Molecular function: porphobilinogen synthase activity; lead ion binding; zinc ion binding
Process: metabolic process; tetrapyrrole biosynthetic process; heterocycle biosynthetic process; cellular biosynthetic process; biosynthetic process

## References
PMID 14702039, PMID 15489334, PMID 15164053, PMID 12665801, PMID 16398658, PMID 3463993, PMID 1678509, PMID 1569184, PMID 3092810, PMID 11032836, PMID 19812033, PMID 12897770, PMID 1716854, PMID 2063868, PMID 1309003, PMID 10519994, PMID 10706561, PMID 17236137